Pathway figure: Gut microbiota on METH addiction
Paper: From bugs to behavior: targeting the gut-brain interface for addiction therapeutics. Yiping Ru, et al. Gut Microbes. 2025 Oct 28;17(1). PMC12931732, F3
Automatic matches of the figure's words to Homo sapiens gene names (unchecked): SIGMAR1, MYD88, TLR4

Caption: Mechanisms of gut microbiota on METH addiction. METH can increase intestinal barrier permeability, facilitating the entry of bacterial metabolites such as LPS, SCFAs and dopamine into the circulatory system. Once LPS and SCFAs reach to the NAc region, they increase ROS levels by upregulating NADPH oxidase, thereby activating microglia and reducing neurogenesis. In addition, SCFAs activate the BDNF-p75-TrkB pathway via the SIGMAR1 receptor, further suppressing neurogenesis in the hypothalamus. Similarly, LPS activates the TLR4/MyD88/NF-κB pathway and elevates IL−6, IL-1β, and TNF-α; it then promotes the shift of microglia from the M2 to the M1 phenotype. This shift further enhances the BDNF-p75-TrkB pathway in the hypothalamus, ultimately alleviating METH-induced depressive and anxiety-like behaviors
